EC 1.14.16.3: anthranilate 3-monooxygenase (BRENDA)
Reaction: anthranilate + tetrahydrobiopterin + O2 = 3-Hydroxyanthranilate + dihydrobiopterin + H2O
Class: Oxidoreductases > Acting on paired donors, with incorporation or reduction of molecular oxygen > With reduced pteridine as one donor, and incorporation of one atom of oxygen into the other donor
Synonyms: anthranilate 3-hydroxylase, anthranilate hydroxylase, anthranilic acid hydroxylase, anthranilic hydroxylase, oxygenase, anthranilate 3-mono-